DIA3 (SGD:S000002182)
GO-CAM causal activity model. Organism: Saccharomyces cerevisiae S288C.

Annotated activities:
- DIA3 has acid phosphatase activity [sequence similarity: PMID 11063681]
- DIA3 acts in pseudohyphal growth [mutant phenotype: PMID 11063681]
- DIA3 acts in invasive growth in response to glucose limitation [genetic interaction: PMID 11063681]
Other statements:
- DIA3 (located in cell periphery) [high throughput direct assay: PMID 26928762]
- DIA3 (located in fungal-type cell wall) [direct assay: PMID 11935221]